Pathway: pyridoxine 5'-phosphate biosynthesis
Organism: Neisseria meningitidis serogroup C

Class: Cofactor biosynthesis

Sub-pathway: pyridoxine 5'-phosphate from D-erythrose 4-phosphate
Step 5 of 5: Pyridoxine 5'-phosphate synthase, gene pdxJ, UniProt Q9RML6, EC 2.6.99.2
  3-amino-2-oxopropyl phosphate + 1-deoxy-D-xylulose 5-phosphate = pyridoxine 5'-phosphate + phosphate + 2 H2O + H(+) [RHEA:15265]
  Location: Cytoplasm
  Function: Catalyzes the complicated ring closure reaction between the two acyclic compounds 1-deoxy-D-xylulose-5-phosphate (DXP) and 3-amino-2-oxopropyl phosphate (1-amino-acetone-3-phosphate or AAP) to form pyridoxine 5'-phosphate (PNP) and inorganic phosphate.
  Evidence for the pathway: by sequence model
